Left side:
- 3-methylbenzyl alcohol: CHEBI:27995; formula C8H10O, charge 0; SMILES Cc1cccc(CO)c1
- O2 [dioxygen]: CHEBI:15379; formula O2, charge 0; SMILES O=O
Right side:
- 3-methylbenzaldehyde [m-tolualdehyde]: CHEBI:28476; formula C8H8O, charge 0; SMILES Cc1cccc(C=O)c1
- H2O2 [hydrogen peroxide]: CHEBI:16240; formula H2O2, charge 0; SMILES OO
Reaction SMILES (left to right): CC1=CC=CC(CO)=C1.O=O>>CC1=CC=CC(C=O)=C1.[H]OO[H]
Status: approved, chemically balanced.

Literature: PMID:10809692

These participants make up RHEA:80439: 3-methylbenzyl alcohol + O2 = 3-methylbenzaldehyde + H2O2
Gene Ontology function: GO:0047682 aryl-alcohol oxidase activity
Specific form of: an aromatic primary alcohol + O2 = an aromatic aldehyde + H2O2 (RHEA:17541)
